Possible Homo sapiens genes, matched automatically to the figure's text: MAML1, HES1, ADAM10

Caption: Scheme of the Notch signaling pathway. The Notch receptor is cleaved at S2 cleavage site by ADAM 10 protease upon binding to Notch ligand, Jagged from neighboring cells. Thus, releasing Notch extracellular domain (NECD) for receptor endocytosis. Cleavage of Notch intracellular domain (NICD) at S3 cleavage site by γ secretase leads to the translocation of NICD into nucleus. NICD then recruits MAML1, p300, CSL and other co-activators to activate the expression of Notch target gene, HES1. Beta HPV E6 protein associates with MAML1 and inhibits Notch Signaling. Adapted from “Notch Signaling Pathway”, by BioRender.com (2020). Retrieved from https://app.biorender.com/biorender-templates.
Paper: An enhanced triple fluorescence flow-cytometry-based assay shows differential activation of the Notch signaling pathway by human papillomavirus E6 proteins. JiaWen Lim, et al. Sci Rep. 2022;12:3000. PMC8863805, F1
Pathway figure: An enhanced triple fluorescence flow-cytometry-based assay shows differential activation of the Notch signaling pathway by human papillomavirus E6 proteins
